BMP4 (UniProt Q4VS18, BMDBP01395)

Organism: Bos taurus
Type: enzyme
General function: Involved in growth factor activity

Associated metabolites
Heparin